Curated chemical-gene interactions, Comparative Toxicogenomics Database
Organism: Danio rerio

Effects on cell and tissue processes:
- the compound inhibits the reaction [Particulate Matter results in increased cell death], in Body Regions (PMID 33164846)
- the compound inhibits the reaction [[Particulate Matter affects nitric oxide metabolic process] which results in increased abundance of Nitric Oxide], in Body Regions (PMID 33164846)
- the compound inhibits the reaction [[Particulate Matter affects reactive oxygen species metabolic process] which results in increased abundance of Reactive Oxygen Species], in Body Regions (PMID 33164846)

Compound: dieckol (MeSH C503840)
